Reaction class: C2a-C2b:*-C6a:C2b-C2b
KEGG reaction class RC00814 (atom-type changes at the reaction centre, the different atoms and the matched atoms)

Substrate-product pairs
- trans-Cinnamate / Styrene
- 4-Coumarate / 4-Hydroxystyrene
- Caffeate / 4-Vinylcatechol
- Ferulate / 4-Vinylguaiacol

Reactions
- 4-Coumarate <=> 4-Hydroxystyrene + CO2 (R02952)
- Caffeate <=> 3,4-Dihydroxystyrene + CO2 (R03367)
- trans-Cinnamate <=> Styrene + CO2 (R11070)
- Ferulate <=> 4-Vinylguaiacol + CO2 (R11071)

Pathways
- Phenylpropanoid biosynthesis (rn00940)
- Biosynthesis of secondary metabolites (rn01110)

Orthologs
- flavin prenyltransferase [EC:2.5.1.129] (K03186)
- phenacrylate decarboxylase [EC:4.1.1.102] (K13727)
- phenacrylate decarboxylase [EC:4.1.1.102] (K20039)
